Possible Homo sapiens genes, matched automatically to the figure's text: ATF6, NRF1, NGLY1, DDI2, DDI1, EIF2A, ATF4, GCLM, XBP1

Caption: Cross-talks between distinct signaling pathways activated within different ER-to-nuclear responsive networks to the classic ER stressor TU. (A) There exist multiple cross-talks from the TU-induced stress signaling to different ER-to-nuclear responses. Inhibition of Nrf1 N-glycosylation by TU leads to subsequent blockage of its deglycosylation and even proteolytic processing to yield a mature CNC-bZIP factor, before transactivating transcriptional expression of the proteasomal (PSM) genes. On the contrary, disruption of Nrf1-mediated proteasomal degradation (e.g., ERAD) leads to aberrant accumulation of oxidized, damaged and misfolded proteins, in addition to other TU-led, non-glycosylated and unfolded proteins. These, together, result in classic ER stress along with redox stress. Of note, distinct and even opposing roles of Nrf1 and Nrf2, as well as both inter-regulatory effects on cytoprotection against ER redox stress, are integrally unified in different cellular signaling responses within distinct gene-regulatory networks. (B) Our evidence demonstrates that Nrf1 acts as a dominant regulator of most of UPR-target genes, apart from its negative regulation of Nrf2. By contrast, Nrf2, besides being a direct substrate of PERK, is also involved in this response to TU, partially by the IRE1 signaling pathway, but not by its downstream XBP1. Although Nrf2 governs the transcriptional expression of Nrf1 and some co-target antioxidant genes, it also contributes to the negative regulation of ATF4, that is selectively translated by the eIF2α-based initiation machinery. Furthermore, Nrf1 is similar to ATF4, in that it is here predicted that both contain an upstream open reading frame (uORF) within their full-length mRNA transcripts. Thereby, it is inferable that the TU-induced ER stress might confer it to be translated into an N-terminally-truncated Nrf1 protein (i.e., Nrf1ΔN) that lacks the ER-targeting peptide and its adjacent N-terminal region, so that it freely translocates the nucleus to regulate cognate target genes. Notably, activated or blocked nodes in the signalling cascades are denoted by arrows (→) or bars (⊥), respectively. Some up-regulated (↑) or down-regulated (↓) nodes are also indicated, whereas complete abolishment is represented by red crosses (✕). In addition, the open questions (?) arising from this study remain to be solved.
Paper: Unification of Opposites between Two Antioxidant Transcription Factors Nrf1 and Nrf2 in Mediating Distinct Cellular Responses to the Endoplasmic Reticulum Stressor Tunicamycin. Yu-ping Zhu, et al. Antioxidants (Basel). 2020 Jan;9(1):4. PMC7022656, Figure 9
Pathway figure: Cross-talks between distinct signaling pathways activated within different ER-to-nuclear responsive networks to the classic ER stressor TU
